Causal activity model. Organism: Saccharomyces cerevisiae S288C.

1. transmembrane protein transporter activity, enabled by peroxisomal importomer complex (made of PEX10, PEX12, PEX2) [direct assay: PMID 35768507]
   input: PEX5 [PMID 35768507]
   occurs in: peroxisomal membrane [PMID 35768507]
   part of: protein import into peroxisome matrix, substrate release (part of protein import into peroxisome matrix, receptor recycling) [PMID 35768507]
   directly positively regulates (+) step 2 (PEX2 ubiquitin protein ligase activity) [direct assay: PMID 35768507]
2. ubiquitin protein ligase activity, enabled by PEX2 [direct assay: PMID 35768507]
   input: PEX5 [PMID 35768507]
   occurs in: peroxisomal membrane [PMID 35768507]
   part of: protein monoubiquitination (part of protein import into peroxisome matrix, substrate release (part of protein import into peroxisome matrix, receptor recycling)) [PMID 35768507]
   directly positively regulates (+) step 3 (ATPase complex membrane protein dislocase activity) [direct assay: PMID 35768507]
3. membrane protein dislocase activity, enabled by ATPase complex (made of PEX1, PEX15, PEX6) [direct assay: PMID 16007078]
   input: PEX5 [PMID 16007078]
   occurs in: peroxisomal membrane [PMID 16911527]
   part of: protein unfolding (part of protein import into peroxisome matrix, receptor recycling) [PMID 16007078]
   directly positively regulates (+) step 4 (PEX5 peroxisome signal sequence receptor activity) [direct assay: PMID 16007078]
4. peroxisome signal sequence receptor activity, enabled by PEX5 [direct assay: PMID 35768507]
   occurs in: cytosol [PMID 15283676]
   part of: protein import into peroxisome matrix [PMID 35768507]
   directly positively regulates (+) step 5 (PEX5 protein carrier activity) [direct assay: PMID 35768507]
5. protein carrier activity, enabled by PEX5 [direct assay: PMID 35768507]
   occurs in: cytosol [PMID 15283676]
   part of: protein import into peroxisome matrix [PMID 35768507]
   directly positively regulates (+) step 6 (PEX14 protein-macromolecule adaptor activity) [direct assay: PMID 35768507]
6. protein-macromolecule adaptor activity, enabled by PEX14 [direct assay: PMID 9312008]
   input: PEX5 [PMID 9094717]
   occurs in: peroxisomal membrane [PMID 9094717]
   part of: protein import into peroxisome matrix, docking [PMID 9094717]
   directly positively regulates (+) step 7 (peroxisomal importomer complex transmembrane protein transporter activity) [physical interaction: PMID 9094717]
7. transmembrane protein transporter activity, enabled by peroxisomal importomer complex (made of PEX13, PEX14, PEX17) [direct assay: PMID 20154681]
   input: PEX5 [PMID 20154681]
   occurs in: peroxisomal membrane [PMID 9094717]
   part of: protein import into peroxisome matrix, translocation [PMID 20154681]
   directly positively regulates (+) step 8 (PEX5 protein carrier activity) [direct assay: PMID 20154681]
8. protein carrier activity, enabled by PEX5 [direct assay: PMID 35768507]
   occurs in: peroxisomal matrix [PMID 15283676]
   part of: protein import into peroxisome matrix [PMID 35768507]
   directly positively regulates (+) step 1 (peroxisomal importomer complex transmembrane protein transporter activity) [direct assay: PMID 35768507]

Gene products: PEX1, PEX10, PEX12, PEX13, PEX14, PEX15, PEX17, PEX2, PEX5, PEX6

Model: Protein import into peroxisomes of PTS1-containing proteins by the PEX5 receptor, and recycling of the PEX5 receptor (S.cerevisiae)